RSU1P2 (Homo sapiens): relations recorded in Comparative Toxicogenomics Database

RSU1P2 is affected by benzo[a]pyrene [PMID 27901495]; rotenone [PMID 29955902].